GMP biosynthesis in Actinobacillus pleuropneumoniae serotype 5b (strain L20)

Class: Purine metabolism

Sub-pathway: GMP from XMP (L-Gln route)
Step 1 of 1: GMP synthase [glutamine-hydrolyzing], gene guaA (APL_0592), UniProt A3MZV8, EC 6.3.5.2
  XMP + L-glutamine + ATP + H2O = GMP + L-glutamate + AMP + diphosphate + 2 H(+) [RHEA:11680]
  Evidence for the pathway: by sequence model
